Relations of Homo sapiens PLPP1 in HumanCyc, through Pathway Commons
Pathway Commons derived these pairs by rule from the database's reactions. Any PMIDs belong to those reactions, and may not test the pair.

PLPP1 catalyses a step that follows the step catalysed by GPLD1; NAPEPLD [PMID 16527816]; PLD1 [PMID 8498538, 12388770, 12890486, 16280360, 17353194, 19114562 and 1 more]; PLD2 [PMID 1384468, 3135804, 8498538, 9395408, 9582313, 11182251 and 5 more]; PLD3; PLD4; PLD6.
PLPP1 catalyses a step that precedes the step catalysed by CEPT1 [PMID 10191259]; DAGLA [PMID 14610053]; DAGLB [PMID 14610053]; LIPE [PMID 8812477]; SELENOI [PMID 17132865].